Reaction: H(+) + levopimaradienol + O2 + NADPH = NADP(+) + levopimaradienal + 2 H2O
Mass and charge balanced.
Compounds:
- H(+) (MNXM1; mnx:PROTON), H, charge 1, SMILES [H+]
- levopimaradienol (MNXM734876; chebi:52482), C20H32O, charge 0, SMILES CC(C)C1=CC[C@H]2C(=C1)CC[C@H]1[C@](C)(CO)CCC[C@]21C
- O2 (MNXM735438; chebi:15379), O2, charge 0, SMILES O=O
- NADPH (MNXM738702; chebi:57783), C21H26N7O17P3, charge -4, SMILES NC(=O)C1=CN([C@@H]2O[C@H](COP(=O)([O-])OP(=O)([O-])OC[C@H]3O[C@@H](N4C=NC5=C4N=CN=C5N)[C@H](OP(=O)([O-])[O-])[C@@H]3O)[C@@H](O)[C@H]2O)C=CC1
- NADP(+) (MNXM5; chebi:58349), C21H25N7O17P3, charge -3, SMILES NC(=O)C1=CC=C[N+]([C@@H]2O[C@H](COP(=O)([O-])OP(=O)([O-])OC[C@H]3O[C@@H](N4C=NC5=C4N=CN=C5N)[C@H](OP(=O)([O-])[O-])[C@@H]3O)[C@@H](O)[C@H]2O)=C1
- levopimaradienal (MNXM734866; chebi:52483), C20H30O, charge 0, SMILES CC(C)C1=CC[C@H]2C(=C1)CC[C@@H]1[C@]2(C)CCC[C@@]1(C)C=O
- H2O (WATER; mnx:WATER), H2O, charge 0, SMILES [H]O[H]

The same reaction in each source database:
- Rhea: levopimaradienol + NADPH + O2 + H(+) = levopimaradienal + NADP(+) + 2 H2O
- SABIO-RK: H+ + NADPH + O2 + Levopimaradienol = 2 H2O + NADP+ + Levopimaradienal

Names: abieta-7,13-dien-18-ol hydroxylase
EC numbers: 1.14.14.145 (abieta-7,13-dien-18-ol hydroxylase)
Source identifiers: Rhea 26249, SABIO-RK 12875
MetaNetX MNXR126288
